A compound

Reactions:
* Palmitoyl-CoA + this compound <=> CoA + N-Palmitoylglycoprotein (R01952)

The compound described above: Glycoprotein
KEGG compound C00326

Cross-references:
* PubChem: 3620
